NorR regulon
Hahella chejuensis KCTC 2396, RegPrecise 3

Biological process: Nitrosative stress response
Effector: Nitric oxide
Regulator family: Fis
Regulator locus tag: HCH_00715, HCH_01373
Regulog: NorR - Oceanospirillales/Alteromonadales
Regulator type: Transcription factor
Regulation mode: activator (repressor)
Size: 7 genes in 4 operons
Method: comparative genomics reconstruction; positions are relative to the first gene's start codon

Regulated operons:
Operon HCH_01372-nnrS-hmp
  Site: ACATGTCTTTTTGACTCAT at -158 (score 4.9)
  HCH_01372: hypothetical protein
  nnrS (HCH_01371): NnrS protein involved in response to NO
  hmp (HCH_01369): Flavohemoprotein, nitric oxide dioxygenase
Operon norR
  Sites: ATGAGTCAAAAAGACATGT at -34 (score 4.9); AAGAGTTTATTTGATATGA at -15 (score 3.8)
  norR (HCH_01373): anaerobic nitric oxide reductase transcription regulator, Fis family
Operon norR2
  Site: TAGGGTTATAAAAACCCTT at -36 (score 4.3)
  norR2 (HCH_00715): anaerobic nitric oxide reductase transcription regulator, Fis family
Operon norA-norB
  Site: AAGGGTTTTTATAACCCTA at -138 (score 4.3)
  norA (HCH_00714): Nitric oxide-dependent regulator DnrN or NorA
  norB (HCH_00713): Nitric-oxide reductase (EC 1.7.99.7), quinol-dependent
